Diffuse panbronchiolitis
KEGG disease H01713
Category: Respiratory system disease

Diffuse panbronchiolitis (DPB) is a chronic inflammatory lung disease, which predominantly affects East Asians. Clinically, DPB is characterized by chronic inflammation of the respiratory bronchioles and sinobronchial infection. While DPB is frequently compared with cystic fibrosis, a common genetic disease encountered in Caucasians, neither pancreatic insufficiency nor any obvious abnormalities of the sweat electrolytes are seen in DPB, and the two are considered to be entirely different diseases. Immunogenetic studies revealed a strong association with human HLA-B54 in Japanese, whereas an association with HLA-A11 was reported in Koreans. These findings imply that a major susceptibility gene may be located between the HLA-A and HLA-B loci on the short arm of human chromosome 6. Recently, novel mucin-like genes has been cloned in this candidate region. And it was found that their polymorphisms were associated with DPB. Over the past two decades, DPB has shifted from being a near-fatal to a treatable disease. A significant improvement in the prognosis of this disease has been attributed to the long-term use of macrolides. The five-year survival rate increased to about 90% after treatment with erythromycin became widely used.

Classification
- Human diseases in ICD-11 classification > 12 Diseases of the respiratory system > Certain lower respiratory tract diseases > CA26  Chronic bronchiolitis

Comment
- See also H00218 Cystic fibrosis.

Cross-references
- ICD-11: CA26.1
- MeSH: C536174
- OMIM: 604809

References
- Sugimoto S et al. Lung transplantation for diffuse panbronchiolitis: 5 cases from a single centre. Interact Cardiovasc Thorac Surg 22:679-81 (2016) doi:10.1093/icvts/ivw008
- Keicho N and Hijikata M. Genetic predisposition to diffuse panbronchiolitis. Respirology 16:581-8 (2011) doi:10.1111/j.1440-1843.2011.01946.x
- Hijikata M et al. Molecular cloning of two novel mucin-like genes in the disease-susceptibility locus for diffuse panbronchiolitis. Hum Genet 129:117-28 (2011) doi:10.1007/s00439-010-0906-4
- Lin X et al. Macrolides for diffuse panbronchiolitis. Cochrane Database Syst Rev 1:CD007716 (2015) doi:10.1002/14651858.CD007716.pub4
